Pathway figure: Vitamin D Metabolic Pathway
Paper: Genome-wide Association Study for Vitamin D Levels Reveals 69 Independent Loci. Despoina Manousaki, et al. Am J Hum Genet. 2020 Mar 5;106(3):327-337. PMC7058824, F1
Candidate Homo sapiens genes, from OCR of the figure and alias matching: DHCR7, CYP2R1, GC, CYP27B1

Caption: The Vitamin D Metabolic Pathway
